Cell migration and function during normal wound healing
Cell migration in diabetic wound healing: Molecular mechanisms and therapeutic strategies (Review). Jielin Song, et al. Int J Mol Med. 2025 Aug;56(2). PMC12180913, F2

Cell migration and function during normal wound healing. (A) Neutrophil migration in wound healing. Neutrophils are regulated by immune signals from macrophages and mast cells, as well as positive autocrine feedback, leading to migration to the wound site to initiate the inflammatory response. After fulfilling their role, neutrophils are phagocytosed by macrophages or re-enter circulation through reverse migration. (B) Monocyte/macrophage recruitment and polarization. Platelets, mast cells and endogenous chemokines recruit monocytes to the wound site, where they differentiate into M1 macrophages, mediating pro-inflammatory and phagocytic responses. Upon inflammation resolution, these macrophages shift to the M2 phenotype, promoting tissue repair and regeneration. (C) Keratinocyte migration and epithelialization. Inflammatory mediators released by macrophages, neutrophils and mast cells, along with growth factors secreted by fibroblasts, facilitate the migration of keratinocytes towards the wound site. MMPs facilitate ECM removal, thereby creating pathways that promote cell migration and re-epithelialization. (D) Endothelial cell migration-driven angiogenesis. Vascular endothelial cells, influenced by growth factors such as VEGF secreted by macrophages and fibroblasts, migrate both locally and systemically toward the wound site, thereby facilitating angiogenesis. (E) Fibroblast migration and tissue remodeling. Keratinocytes, macrophages and platelets secrete cytokines and growth factors that recruit fibroblasts to the wound site. These fibroblasts synthesize collagen to generate granulation tissue, differentiate into myofibroblasts to induce wound contraction and drive scar maturation through ECM remodeling. Created with BioRender.com. ECM, extracellular matrix; NET, neutrophil extracellular trap; CCL, C-C motif ligand; CXCL, C-X-C motif ligand; LTB, leukotriene B; CXCR, CXC chemokine receptor; BLT, leukotriene B4 receptor; CCR, CC chemokine receptor; HMGB, high-mobility group box; SDF, stromal cell-derived factor; HIF, hypoxia-inducible factor; KGF, keratinocyte growth factor; HGF, hepatocyte growth factor; SMA, smooth muscle actin

Candidate Homo sapiens genes, from OCR of the figure and alias matching: HGF, HMGB1, CCL2, MVP
